BCL7A: pathway-derived functional interactions
Reactome functional interaction network. Organism: Homo sapiens.

BCL7A acts on [catalysis] H3-3A, H3C1, H3C15, H4C1.
BCL7A is functionally linked, without direction, to [same complex, shared input] ACTL6B, ARID1A, ARID1B, ARID2, BICRA, BICRAL, BRD7, BRD9, C19ORF84, CHD3, CHD4, DNMT3A, DNMT3L, DPF1, DPF2, DPF3, HDAC1, HDAC2, MBD3, MITF, MTA1, MTA2, MTA3, PHF10, PIWIL4, RBBP4, RBBP7, SMARCA2, SMARCB1, SMARCC1, SMARCC2, SMARCD1, SMARCD2, SMARCD3, SMARCE1, SPOCD1, SS18L1.
BCL7A is functionally linked, without direction, to [same complex] ACTB, ACTL6A, BCL11A, BCL11B, PBRM1, SMARCA4, SS18.
BCL7A is functionally linked, without direction, to [same reaction] IRF4, USF1.